MNXR115193: G-protein-coupled receptor kinase

Reaction: a G protein-coupled receptor + ATP = a phosphorylated G protein-coupled receptor + ADP
Not balanced or not checked.
Compounds:
- a G protein-coupled receptor (MNXM17964; metacycM:G-protein-coupled-receptors)
- ATP (MNXM3; chebi:30616), C10H12N5O13P3, charge -4, SMILES NC1=NC=NC2=C1N=CN2[C@@H]1O[C@H](COP(=O)([O-])OP(=O)([O-])OP(=O)([O-])[O-])[C@@H](O)[C@H]1O
- a phosphorylated G protein-coupled receptor (MNXM20434; metacycM:Phos-G-protein-coupled-receptors)
- ADP (MNXM40333; chebi:456216), C10H12N5O10P2, charge -3, SMILES NC1=NC=NC2=C1N=CN2[C@@H]1O[C@H](COP(=O)([O-])OP(=O)([O-])[O-])[C@@H](O)[C@H]1O
EC numbers: 2.7.11.16 ([G-protein-coupled receptor] kinase)

The same reaction in each source database:
- MetaCyc 2.7.11.16-RXN: ATP + a G protein-coupled receptor = ADP + a phosphorylated G protein-coupled receptor
- ModelSEED rxn17685 (G-protein-coupled receptor kinase; 2.7.11.16-RXN.c; ATP:[G-protein-coupled receptor] phosphotransferase; G protein-coupled receptor kinase; GPCR kinase; GPCRK; GRK4; GRK5; GRK6; STK16): ATP + G-protein-coupled-receptors = ADP + Phos-G-protein-coupled-receptors
